MNXR129700: muconate cycloisomerase

Reaction: Chloromuconolactone = (2E,4Z)-2-chloromuconate
Not balanced or not checked.
Compounds:
- Chloromuconolactone (MNXM167422; sabiorkM:25304)
- (2E,4Z)-2-chloromuconate (MNXM735967; chebi:19504), C6H3ClO4, charge -2, SMILES O=C([O-])/C=C\C=C(\Cl)C(=O)[O-]
EC numbers: 5.5.1.1 (muconate cycloisomerase)

The same reaction in each source database:
- SABIO-RK 10416: 2-Chloro-cis,cis-muconate = Chloromuconolactone
